Operon: yfgG
Species: Escherichia coli K-12 MG1655
Database: RegulonDB 14.5
Location: 2629290-2629481, forward strand
Promoter sequences: the transcription start is the capital letter

Genes in order:
1. yfgG (b2504): Ni/Co stress response protein YfgG

Transcription units:
- yfgG, from promoter yfgGp (sigma70), start -38 from yfgG, sequence tgacgcttttttacataacgaagaattgaccattttgtcctgttgtgccttaatgtaagtAccgtccacagcgtgggacat. Weak evidence.
